Reaction: adenosine 3',5'-bisphosphate (MNXM1103458) + Keratan sulfate I biosynthesis, precursor 23 (MNXM11960) = 3'-phosphoadenylyl sulfate (MNXM1104555) + Keratan sulfate I biosynthesis, precursor 22 (MNXM11959)
Not balanced or not checked.
Compounds:
- adenosine 3',5'-bisphosphate (MNXM1103458; chebi:58343), C10H11N5O10P2, charge -4, SMILES NC1=NC=NC2=C1N=CN2[C@@H]1O[C@H](COP(=O)([O-])[O-])[C@@H](OP(=O)([O-])[O-])[C@H]1O
- Keratan sulfate I biosynthesis, precursor 23 (MNXM11960; biggM:ksi_pre23)
- 3'-phosphoadenylyl sulfate (MNXM1104555; chebi:58339), C10H11N5O13P2S, charge -4, SMILES NC1=NC=NC2=C1N=CN2[C@@H]1O[C@H](COP(=O)([O-])OS(=O)(=O)[O-])[C@@H](OP(=O)([O-])[O-])[C@H]1O
- Keratan sulfate I biosynthesis, precursor 22 (MNXM11959; biggM:ksi_pre22)

The same reaction in each source database:
- BiGG: H+ + Keratan sulfate I biosynthesis, precursor 23 + Adenosine 3',5'-bisphosphate = Keratan sulfate I biosynthesis, precursor 22 + 3'-Phosphoadenylyl sulfate

Names: Galactose/N-acetylglucosamine 6-O-sulfotransferase, Golgi apparatus

Source identifiers: BiGG S6T10g
MetaNetX MNXR104184
